KCNH2 (potassium voltage-gated channel, subfamily H (eag-related), member 2)
Signalling relations curated in SPIKE. Organism: Homo sapiens.

Interacts with: RHOH (IP) [PMID 16169070]; NDUFS6 (IP) [PMID 16169070]; CDC73 (IP) [PMID 16169070]